Type: peptide

Targets:
- FPR2 [FPR2] (agonist, full agonist; pIC50 6.7; human; PMID 19023040)
- FPR2 [FPR2] (agonist, full agonist; pKi 7.3; human; PMID 19023040)

Ligand: CGEN-855A